Organism: Desulfovibrio salexigens DSM 2638
Source: RegPrecise 3
Regulator type: Transcription factor
Regulation mode: activator
Size: 6 genes in 1 operons
Method: comparative genomics reconstruction; positions are relative to the first gene's start codon

Regulated operons:
- modA-modB-modC-modA-modB-Desal_0301. Site: CAGTCACGTTTTTATTAGAATGCGTGACCG at -119 (score 6.5). Genes: modA (Desal_0306): Molybdenum ABC transporter, periplasmic molybdenum-binding protein ModA (TC 3.A.1.8.1); modB (Desal_0305): Molybdenum transport system permease protein ModB (TC 3.A.1.8.1); modC (Desal_0304): Molybdenum transport ATP-binding protein ModC (TC 3.A.1.8.1); modA (Desal_0303): ABC-type molybdate transport system, periplasmic component; modB (Desal_0302): ABC-type molybdate transport system, permease component; Desal_0301: hypothetical protein.

Regulon: TunR regulon
Biological process: Tungsten homeostasis; Molybdenum homeostasis
Effector: Molybdate; Tungsten
Regulator family: TunR
Regulator locus tag: Desal_0307
Regulog: TunR - Desulfovibrionales
